dicloran
Danio rerio, Comparative Toxicogenomics Database, MeSH C004354

Interactions in context:
- dicloran inhibits the reaction [[6-fluorotestosterone co-treated with Norgestrel] binds to and results in increased activity of AR protein] (PMID 33049310)
- dicloran binds to and results in increased activity of ESR2A protein (PMID 33049310)
- dicloran binds to and results in increased activity of ESR2B protein (PMID 33049310)
- dicloran binds to and results in increased activity of PPARG protein (PMID 33049310)
- dicloran binds to and results in increased activity of THRAA protein (PMID 33049310)
- dicloran binds to and affects the activity of THRB protein (PMID 33049310)
